Kinetic measurements of one enzymatic reaction
Homo sapiens: N4-(beta-N-acetylglucosaminyl)-L-asparaginase (EC 3.5.1.26), AGA (P20933). Source: Functional analyses of active site residues of human lysosomal aspartylglucosaminidase: implications for catalytic mechanism and autocatalytic activation (PMID 8670796).
  forward direction; recombinant; pH 7, 37 °C; concentration(N4-(Acetyl-beta-D-glucosaminyl)asparagine) 0.0001 to 0.005 M, Km(N4-(Acetyl-beta-D-glucosaminyl)asparagine) 0.0025 M, Vmax 1.117e-07 mol s^-1 g^-1

Reaction: H2O + N4-(Acetyl-beta-D-glucosaminyl)asparagine <-> L-Asparagine + N-Acetyl-D-glucosamine (SABIO-RK)